# HSV ICP47 to antigen processing and presentation by MHC class I molecules
KEGG network element N00581, Homo sapiens
Type: Pathogen

[Definition]
ICP47 -| TAP1/2

[Steps]
Step 1: ICP47 (US12) inhibits TAP1/2 (TAP1, TAP2).

[Perturbants]
  K19446 (ICP47)  US12; HSV1 ICP47 protein

[Genes]
  TAP1; transporter 1, ATP binding cassette subfamily B member (GeneID 6890)
  TAP2; transporter 2, ATP binding cassette subfamily B member (GeneID 6891)

[Network maps]
  Herpes simplex virus 1 (HSV-1) (nt06168)

[Pathways]
  Herpes simplex virus 1 infection (hsa05168)

[Diseases]
  Herpes simplex virus infection (H00365)

[References]
  Horst D et al. Viral evasion of T cell immunity: ancient mechanisms offering new applications. Curr Opin Immunol 23:96-103 (2011) doi:10.1016/j.coi.2010.11.005
  Hansen TH and Bouvier M. MHC class I antigen presentation: learning from viral evasion strategies. Nat Rev Immunol 9:503-13 (2009) doi:10.1038/nri2575
